Reaction: diphosphate (MNXM11) + (6aS,11aS)-2-dimethylallyl-3,6a,9-trihydroxypterocarpan (MNXM1510) = (6aS,11aS)-3,6a,9-trihydroxypterocarpan (MNXM1299) + dimethylallyl diphosphate (MNXM132)
Mass and charge balanced.

The same reaction in each source database:
- KEGG: Dimethylallyl diphosphate + 3,6,9-Trihydroxypterocarpan <=> Diphosphate + Glyceocarpin
- MetaCyc: prenyl diphosphate + (-)-glycinol => diphosphate + (6alphaS,11alphaS)-3,6a,9-trihydroxy-2-prenylpterocarpan
- Rhea: (6aS,11aS)-3,6a,9-trihydroxypterocarpan + dimethylallyl diphosphate = (6aS,11aS)-2-dimethylallyl-3,6a,9-trihydroxypterocarpan + diphosphate
- ModelSEED: DMAPP + (-)-Glycinol = PPi + H+ + Glyceocarpin

Names: dimethylallyl-diphosphate:(6aS,11aS)-3,6a,9-trihydroxypterocarpan dimethylallyltransferase; R07271; dimethylallyl-diphosphate:(6aS,11aS)-3,6a,9-trihydroxypterocarpan; dimethylallyl-diphosphate:(6aS,11aS)-3,6a,9-trihydroxypterocarpan dimethyltransferase; dimethylallylpyrophosphate:3,6a,9-trihydroxypterocarpan dimethylallyltransferase; dimethylallylpyrophosphate:trihydroxypterocarpan dimethylallyl transferase; glyceollin synthase; trihydroxypterocarpan dimethylallyltransferase; RXN-4510.d
EC numbers: 2.5.1.36 (trihydroxypterocarpan dimethylallyltransferase)
Source identifiers: KEGG R07271, MetaCyc RXN-4510, Rhea 19345, ModelSEED rxn05032, ModelSEED rxn23954
MetaNetX MNXR110954
